EC 3.4.11.5: prolyl aminopeptidase (BRENDA) (part 1 of 3)
Reaction: release of N-terminal proline from a peptide
Class: Hydrolases > Acting on peptide bonds (peptidases) > Aminopeptidases
Synonyms: More, L-prolyl-peptide hydrolase, aminopeptidase, proline, EC 3.4.1.4, proline aminopeptidase, L-proline aminopeptidase, Pro-X aminopeptidase, cytosol aminopeptidase V, aminopeptidase P, PAP, Prolyl aminopeptidase, PIP, Tricorn protease interacting factor F1, APP, PEPP, proline iminopeptidase, pepIP, X-pro aminopeptidase (Lactococcus), proline-specific aminopeptidase, PepI, PchPiPA, TePAP, pamA, TsPAP1, PiPA, TaPAP1, PfPAP, Pf S33 proline aminopeptidase, Plasmodium falciparum S33 proline aminopeptidase
KEGG pathways: Arginine and proline metabolism

Aoyagi, T.; Wada, T.; Kojima, F.; Nagai, M.; Harada, S.; Umezawa, H. A multivariate study on enzymatic changes in limb muscles and heart muscle of dystrophic mice (1987), Biotechnol. Appl. Biochem., 9, 355-361.
Organisms: Mus musculus
Protein: dystrophic
Substrates and products: N-L-Pro-2-naphthylamide + H2O -> L-proline + naphthylamine
Source tissue: muscle (forelimb, hindlimb, cardiac)

Maekinen, K.K.; Syed, S.A.; Maekinen, P.L.; Loesche, W.J. Dominance of inminopeptidase activity in the human oral bacterium Treponema denticola ATCC 35405 (1987), Curr. Microbiol., 14, 341-346.
Organisms: Treponema denticola
Protein: ATCC 35405
Substrates and products: N-L-Pro-2-naphthylamide + H2O -> L-proline + naphthylamine
Activators (+): dithiothreitol (restores activity after deactivation with p-chloromercuribenzoate)
Inhibitors (-): 1-(Ethoxycarbonyl)-2-ethoxy-1,2-dihydroquinone; Diazotized sulfanilic acid; diethyldicarbonate; p-chloromercuribenzoate; Phenylmethylsulfonylfluoride; Tetranitromethane
Specific activity: 0.48 µmol/min/mg (type III)
Localisation: cytosol
Subunits: ? * 100000, SDS-PAGE
Molecular weight: 100000 Da (? * 100000, SDS-PAGE)
pH optimum: 7-7.5 (enzyme III); 7-8 (enzyme I and II, activity in Tris-buffer higher than in phosphate buffer)
pH range: 5 (no activity below)
Purification: partial, 3 enzymes: I, II, III

Fujimura, S.; Nakamura, T.; Pulverer, G. Purification and properties of a proline iminopeptidase from Propionibacterium acnes (1985), Zentralbl. Bakteriol. Mikrobiol. Hyg. A, 260, 175-183.
Organisms: Cutibacterium acnes
Substrates and products: L-prolyl-peptide + H2O -> L-proline + peptide (no cleavage of NH2-group substituted proline); L-prolyl-peptide + H2O -> L-proline + peptide (influence of amino acid adjacent to N-terminal L-Pro on rate of hydrolysis); Pro-p-nitroanilide + H2O -> proline + p-nitroaniline
Inhibitors (-): Hg2+; p-chloromercuribenzoate
Specific activity: 5.13 µmol/min/mg (Pro-p-nitroanilide)
Subunits: ? * 120000, SDS-PAGE
Molecular weight: 120000 Da (? * 120000, SDS-PAGE)
pH optimum: 7.5-8
Temperature optimum: 50-55 °C
Temperature range: 55 °C (inactive above)
Thermal stability: 55 °C (inactivation above)

Kitazono, A.; Kabashima, T.; Huang, H.S.; Ito, K.; Yoshimoto, T. Prolyl aminopeptidase gene from Flavobacterium meningosepticum: cloning, purification of the expressed enzyme, and analysis of its sequence (1996), Arch. Biochem. Biophys., 336, 35-41.
Organisms: Elizabethkingia meningoseptica
Substrates and products: L-prolyl-peptide + H2O -> L-proline + peptide; N-L-Pro-2-naphthylamide + H2O -> L-proline + naphthylamine
Subunits: monomer (1 * 35000, SDS-PAGE)
Molecular weight: 30000 Da (gel filtration); 35000 Da (1 * 35000, SDS-PAGE)
pH optimum: 8
Temperature optimum: 42 °C
Cloning: expression in Escherichia coli
Purification: expressed in Escherichia coli

Waters, S.P.; Dalling, M.J. Purification and characterization of an iminopeptidase from the primary leaf of wheat (Triticum aestivum L.) (1983), Plant Physiol., 73, 1048-1054.
Organisms: Triticum aestivum
Protein: wheat
Substrates and products: Hyp-2-naphthylamide + H2O -> Hyp + 2-naphthylamine; Hyp-Gly + H2O -> Hyp + Gly; L-hydroxyproline-2-naphthylamide + H2O -> L-hydroxyproline + 2-naphthylamine; L-Pro-2-naphthylamide + H2O -> L-Pro + 2-naphthylamine; L-prolyl-peptide + H2O -> L-proline + peptide; N-L-Pro-2-naphthylamide + H2O -> L-proline + naphthylamine; Pro-Gly + H2O -> Pro + Gly
Inhibitors (-): Ag+; Bathocuproine (inhibitor binds specifically to Cu2+); Cu2+; N-ethylmaleimide; p-chloromercuribenzoate; Pb2+; Zn2+
KM: 0.01 mM for L-Pro-2-naphthylamide; 0.125 mM for Hyp-2-naphthylamide; 1.79 mM for Pro-Gly; 27.8 mM for Hyp-Gly
Specific activity: 68.3 µmol/min/mg (Pro-p-nitroanilide)
Source tissue: leaf (of 7 days old seedlings)
Molecular weight: 400000 Da (gradient gel electrophoresis)
pH optimum: 7.4
pH range: 5.1 (no activity below)
pH stability: 7.25-9
Thermal stability: 40 °C (120 min); 50 °C (120 min, 70% activity)
Storage: -15°C, 50% v/v glycerol

Yoshimoto, T.; Saeki, T.; Tsuru, D. Proline iminopeptidase from Bacillus megaterium: purification and characterization (1983), J. Biochem., 93, 469-477.
Organisms: Priestia megaterium
Protein: var. polyliminolyticus
Substrates and products: L-Pro-2-naphthylamide + H2O -> L-Pro + 2-naphthylamine; L-Pro-4-nitroanilide + H2O -> L-Pro + 4-nitroaniline; L-Pro-L-Leu-Gly-NH2 + H2O -> L-Pro + L-Leu-Gly-NH2; L-prolyl-peptide + H2O -> L-proline + peptide (cleavage of D-Pro residues); L-prolyl-peptide + H2O -> L-proline + peptide (influence of amino acid adjacent to N-terminal L-Pro on rate of hydrolysis); N-L-Pro-2-naphthylamide + H2O -> L-proline + naphthylamine; Pro-Ala + H2O -> Pro + Ala; Pro-Asp + H2O -> Pro + Asp; Pro-D-Ala + H2O -> Pro + D-Ala; Pro-D-Phe + H2O -> Pro + D-Phe; Pro-Gly + H2O -> Pro + Gly; Pro-Leu + H2O -> Pro + Leu; Pro-Lys + H2O -> Pro + Lys; Pro-Phe + H2O -> Pro + Phe; Pro-Trp + H2O -> Pro + Trp
Activators (+): 2-mercaptoethanol (restores activity after deactivation with p-chloromercuribenzoate)
Inhibitors (-): Cu2+; Hg2+; p-chloromercuribenzoate
KM: 0.152 mM for L-Pro-2-naphthylamide; 0.32 mM for L-Pro-4-nitroanilide; 0.78 mM for Pro-D-Ala; 0.83 mM for Pro-Trp; 0.9 mM for Pro-Asp; 1.08 mM for Pro-Phe; 1.15 mM for Pro-Gly; 1.55 mM for Pro-Lys; 1.86 mM for Pro-D-Phe; 2.69 mM for Pro-Ala; 3.6 mM for L-Pro-L-Leu-Gly-NH2; 5.3 mM for Pro-Leu
Subunits: monomer (1 * 60000, SDS-PAGE)
Molecular weight: 58000 Da (gel filtration, SDS-PAGE); 60000 Da (1 * 60000, SDS-PAGE)
pH optimum: 7
pH stability: 6.5-7.5
Thermal stability: 30 °C (pH 7, 30 min, 50% activity)
Storage: 5°C

Ninomiya, K.; Kawatani, K.; Tanaka, S.; Kawata, S.; Makisumi, S. Purification and properties of a proline iminopeptidase from apricot seeds (1982), J. Biochem., 92, 413-421.
Organisms: Prunus armeniaca
Protein: apricot
Substrates and products: L-prolyl-peptide + H2O -> L-proline + peptide (influence of amino acid adjacent to N-terminal L-Pro on rate of hydrolysis); N-L-Pro-2-naphthylamide + H2O -> L-proline + naphthylamine
Metals and ions: no metalloenzyme
Inhibitors (-): 5,5'-dithiobis(2-nitrobenzoate); Cd2+; Cu2+; diethyldicarbonate; Hg2+; N-ethylmaleimide; p-bromophenacyl bromide; p-chloromercuribenzoate; Zn2+
Source tissue: seed
Subunits: tetramer (4 * 55000, SDS-PAGE, SDS-PAGE with mercaptoethanol)
Molecular weight: 55000 Da (4 * 55000, SDS-PAGE, SDS-PAGE with mercaptoethanol); 220000 Da (gel filtration)
pH optimum: 7.5-8
pH stability: 6.5-8 (overnight at 4°C)
Thermal stability: 40 °C (up to)
Storage: -20°C, 50% v/v glycerol, at least 6 months
Oxidation stability: methylene blue or rose bengal, photooxidation

Ninomiya, K.; Tanaka, S.; Kawata, S.; Ogata, F.; Makisumi, S. Substrate specifictiy of a proline iminopeptidase from apricot seeds (1983), Agric. Biol. Chem., 47, 629-630.
Organisms: Prunus armeniaca
Protein: apricot
Substrates and products: Hyp-2-naphthylamide + H2O -> Hyp + 2-naphthylamine; L-Pro-2-naphthylamide + H2O -> L-Pro + 2-naphthylamine; N-L-Pro-2-naphthylamide + H2O -> L-proline + naphthylamine; Pro-Gly + H2O -> Pro + Gly; Pro-Leu + H2O -> Pro + Leu; Pro-Leu-Gly-NH2 + H2O -> Pro + Leu-Gly-NH2; Pro-Phe + H2O -> Pro + Phe; Pro-Phe-Gly-Lys + H2O -> Pro + Phe-Gly-Lys; Pro-Phe-NH2 + H2O -> Pro + Phe-NH2
KM: 0.024 mM for L-Pro-2-naphthylamide; 0.05 mM for Hyp-2-naphthylamide; 0.31 mM for Pro-Leu; 0.31 mM for Pro-Phe-NH2; 0.33 mM for Pro-Phe; 0.71 mM for Pro-Gly; 1.79 mM for Pro-Phe-Gly-Lys; 1.85 mM for Pro-Leu-Gly-NH2
Source tissue: seed

Chen, K.C.S.; Buchanan, T.M. Hydrolases from Neisseria gonorrhoeae. The study of gonocosin, an aminopeptidase-P, a proline iminopeptidase, and an asparaginase (1980), J. Biol. Chem., 255, 1704-1710.
Organisms: Neisseria gonorrhoeae
Substrates and products: L-prolyl-peptide + H2O -> L-proline + peptide (hydrolytic activity decreases with increasing chain length); L-prolyl-peptide + H2O -> L-proline + peptide (influence of amino acid adjacent to N-terminal L-Pro on rate of hydrolysis)
Activators (+): dithiothreitol (activity enhancement)
Inhibitors (-): Cd2+; Hg2+; N-ethylmaleimide; p-chloromercuribenzoate

Elleman, T.C. Aminopeptides of pea (1974), Biochem. J., 141, 113-118.
Organisms: Pisum sativum
Source tissue: seed
Organism: pea

Senkpiel, K.; Richter, I.; Barth, A. Beschreibung einer Proliniminopeptidase aus Euglena gracilis (1974), Biochem. Physiol. Pflanz., 166, 7-21.
Organisms: Euglena gracilis
Substrates and products: L-Pro-4-(phenylazo)phenylamide + H2O -> Pro + 4-phenylazophenylamine; L-Pro-L-Pro-4-(phenylazo)phenylamide + H2O -> Pro + 4-phenylazophenylamine; L-prolyl-peptide + H2O -> L-proline + peptide (specific for N-terminal L-Pro residues)
Inhibitors (-): Hg2+
pH optimum: 7.5
Temperature optimum: 55 °C

Nordwig, A.; Mayer, H. The cleavage of prolyl peptides by kidney peptidases. Detection of a new peptidase capable of removing N-terminal proline (1973), Hoppe-Seyler's Z. Physiol. Chem., 354, 380-383.
Organisms: Sus scrofa
Natural substrates and products: discussion of biological significance
Substrates and products: L-prolyl-peptide + H2O -> L-proline + peptide (influence of amino acid adjacent to N-terminal L-Pro on rate of hydrolysis); poly-(L-Pro) + H2O -> proline (no hydrolysis)
Inhibitors (-): p-chloromercuribenzoate
Specific activity: 780 µmol/min/mg (Pro-Leu-NH2)
Source tissue: kidney (cortex)
Molecular weight: 300000 Da (gel filtration)
pH optimum: 9-9.5
Storage: -20°C or 4°C
Purification: partial

Blaich, R. Aminopeptidasen von Basidiomyceten (1973), Arch. Microbiol., 88, 111-118.
Organisms: Hapalopilus rutilans
Substrates and products: L-prolyl-peptide + H2O -> L-proline + peptide (influence of amino acid adjacent to N-terminal L-Pro on rate of hydrolysis)
Source tissue: mycelium

Mäkinen, K.K. The proline iminopeptidases of human oral cavity (1969), Acta Chem. Scand., 23, 1409-1438.
Organisms: oral microorganisms
Protein: enzyme secreted into saliva
Substrates and products: L-hydroxyproline-2-naphthylamide + H2O -> L-hydroxyproline + 2-naphthylamine (enzymes II and III); L-prolyl-peptide + H2O -> L-proline + peptide (influence of amino acid adjacent to N-terminal L-Pro on rate of hydrolysis); N-L-Pro-2-naphthylamide + H2O -> L-proline + naphthylamine (enzymes II and III specific for)
Metals and ions: no metalloenzyme
Inhibitors (-): diphenylcarbamoyl chloride (enzymes II and III); L-Hydroxyprolyl-2-naphthylamide (competitive); N-ethylmaleimide; p-chloromercuribenzoate
KM: dependency of Km on pH
Source tissue: saliva
pH range: 6.5-8.5
Storage: 4°C, 8 weeks
Purification: 3 enzymes, II and III specific for naphthylamides of L-Pro and L-Hyp

Sarid, S.; Berger, A.; Katchalski, E. Proline iminopeptidase. II. Purification and comparison with iminodipeptidase (prolidase) (1962), J. Biol. Chem., 237, 2207-2212.
Organisms: Brevibacillus brevis, Escherichia coli, Gallus gallus, Oryctolagus cuniculus, Rattus norvegicus, Sus scrofa
Substrates and products: L-hydroxyproline-2-naphthylamide + H2O -> L-hydroxyproline + 2-naphthylamine (no hydrolysis) [Gallus gallus, Brevibacillus brevis, Escherichia coli, Rattus norvegicus, Sus scrofa, Oryctolagus cuniculus]; L-prolyl-peptide + H2O -> L-proline + peptide (influence of amino acid adjacent to N-terminal L-Pro on rate of hydrolysis) [Gallus gallus, Brevibacillus brevis, Escherichia coli, Rattus norvegicus, Sus scrofa, Oryctolagus cuniculus]
Metals and ions: Mn2+ (inactive in absence of) [Escherichia coli]
Inhibitors (-): Cd2+ [Escherichia coli]; p-chloromercuribenzoate (enzyme I) [Brevibacillus brevis, Escherichia coli, Gallus gallus, Oryctolagus cuniculus, Rattus norvegicus, Sus scrofa]
Source tissue: kidney [Rattus norvegicus]; kidney (cortex) [Sus scrofa]; almost all organs [Gallus gallus, Rattus norvegicus, Sus scrofa, Oryctolagus cuniculus]
pH optimum: 8 [Escherichia coli]

Smacchi, E.; Gobbetti, M.; Lanciotti, R.; Fox, P.F. Purification and characterization of an extracellular proline iminopeptidase from Arthrobacter nicotianae 9458 (1999), FEMS Microbiol. Lett., 178, 191-197.
Organisms: Glutamicibacter nicotianae
Substrates and products: N-L-Pro-2-naphthylamide + H2O -> L-proline + naphthylamine
Inhibitors (-): Co2+; Cu2+; EDTA; Fe2+; Hg2+; iodacetic acid; N-ethylmaleimide; Ni2+; Phenylmethylsulfonylfluoride; Sn2+; Zn2+
Localisation: extracellular
Molecular weight: 53000 Da (gel filtration)
pH optimum: 8
Temperature optimum: 37 °C
Thermal stability: 80 °C (inactivation)

Yoshimoto, T.; Kabashima, T.; Uchikawa, K.; Inoue, T.; Tanaka, N.; Nakamura, K.T.; Tsuru, M.; Ito, K. Crystal structure of prolyl aminopeptidase from Serratia marcescens (1999), J. Biochem., 126, 559-565.
Organisms: Serratia marcescens
Substrates and products: L-prolyl-peptide + H2O -> L-proline + peptide

Sattar, A.K.M.A.; Yoshimoto, T.; Tsuru, D. Purification and characterization of proline iminopeptidase from Lyophyllum cinerascens (1989), J. Ferment. Bioeng., 68, 178-182.
Organisms: Lyophyllum cinerascens
Substrates and products: L-Pro-2-naphthylamide + H2O -> L-Pro + 2-naphthylamine; L-prolyl-peptide + H2O -> L-proline + peptide
Inhibitors (-): diethyldicarbonate; EDTA (no inhibition); prolinol
KM: 0.23 mM for L-Pro-2-naphthylamide
Specific activity: 191 µmol/min/mg
Subunits: dimer (2 * 75000, SDS-PAGE)
Molecular weight: 75000 Da (2 * 75000, SDS-PAGE); 150000 Da (gel filtration)
pH optimum: 7.2
pH range: 5.2-8.8

Ehrenfreud, P.; Mollay, C.; Kreil, G. Purification and properties of an iminopeptidase from culture media of Streptomyces plicatus (1992), Biochem. Biophys. Res. Commun., 184, 1250-1255.
Organisms: Streptomyces plicatus
Substrates and products: Pro-p-nitroanilide + H2O -> proline + p-nitroaniline
Inhibitors (-): EDTA (no inhibition); Mersalyl; p-chloromercuribenzoate
KM: 0.04 mM for Pro-p-nitroanilide
Subunits: dimer (2 * 63000, SDS-PAGE)
Molecular weight: 63000 Da (2 * 63000, SDS-PAGE); 120000 Da (gel filtration)
pH optimum: 8-9

Matsushima, M.; Takahashi, T.; Ichinose, M.; Miki, K.; Kurokawa, K.; Takahashi, K. Prolyl aminopeptidases from pig intestinal mucosa and human liver: Purification, characterization and possible identity with leucyl aminopeptidase (1991), Biomed. Res., 12, 323-333.
Organisms: Homo sapiens, Sus scrofa
Source tissue: intestinal mucosa [Sus scrofa]; liver [Homo sapiens]
Subunits: hexamer (6 * 550000, SDS-PAGE) [Homo sapiens, Sus scrofa]
Molecular weight: 300000 Da (gel filtration) [Homo sapiens, Sus scrofa]; 550000 Da (6 * 550000, SDS-PAGE) [Homo sapiens, Sus scrofa]
Names used: probably identical with EC 3.4.11.1 in mammals [Homo sapiens, Sus scrofa]

Gilbert, C.; Atlan, D.; Blanc, B.; Portalier, R. Proline iminopeptidase from Lactobacillus delbrueckii subsp. bulgaricus CNRZ 397: purification and characterization (1994), Microbiology, 140, 537-542.
Organisms: Lactobacillus delbrueckii
Protein: supsp. bulgaricus CNRZ 397
Substrates and products: L-prolyl-peptide + H2O -> L-proline + peptide; Pro-p-nitroanilide + H2O -> proline + p-nitroaniline
Activators (+): dithiothreitol (restores activity after deactivation with p-chloromercuribenzoate)
Inhibitors (-): p-chloromercuribenzoate; Zn2+
Subunits: trimer (3 * 34000, SDS-PAGE)
Molecular weight: 34000 Da (3 * 34000, SDS-PAGE); 100000 Da (gel filtration)
pH optimum: 6-7
Cloning: expression in Escherichia coli
Purification: expressed in Escherichia coli

Altan, D.; Gilbert, C.; Blanc, B.; Portalier, R. Cloning, sequencing and characterization of the pepIP gene encoding a proline iminopeptidase from Lactobacillus delbrueckii subsp. bulgaricus CNRZ 397 (1994), Microbiology, 140, 527-535.
Organisms: Lactobacillus delbrueckii
Cloning: expression in Escherichia coli

Aphale, J.S.; Strohl, W.R. Purification and properties of an extracellular aminopeptidase from Streptomyces lividans 1326 (1993), J. Gen. Microbiol., 139, 417-424.
Organisms: Streptomyces lividans, Streptomyces lividans 1326
Protein: 1326 [Streptomyces lividans, Streptomyces lividans 1326]
Localisation: extracellular [Streptomyces lividans]

Kitazono, A.; Kitano, A.; Kabashima, T.; Ito, K.; Yoshimoto, T. Prolyl aminopeptidase is also present in Enterobacteriaceae: cloning and sequencing of the Hafnia alvei enzyme-gene and characterization of the expressed enzyme (1996), J. Biochem., 119, 468-474.
Organisms: Hafnia alvei
Substrates and products: L-prolyl-peptide + H2O -> L-proline + peptide
Inhibitors (-): Zn2+
Subunits: tetramer (4 * 42000, SDS-PAGE)
Molecular weight: 42000 Da (4 * 42000, SDS-PAGE); 180000 Da (gel filtration)
pH optimum: 7-7.5
Temperature optimum: 55 °C
Cloning: expression in Escherichia coli
Purification: expressed in Escherichia coli

Fuke, Y.; Matsuoka, G. The purification and characterization of prolyl aminopeptidase from Penicillium camemberti (1993), J. Dairy Sci., 76, 2478-2484.
Organisms: Penicillium camemberti
Substrates and products: Pro-p-nitroanilide + H2O -> proline + p-nitroaniline
Inhibitors (-): Fe2+; Hg2+
KM: 0.25 mM for Pro-p-nitroanilide
Specific activity: 36880 µmol/min/mg
Subunits: ? * 66000, ? * 83000, SDS-PAGE
Molecular weight: 66000 Da (? * 66000, ? * 83000, SDS-PAGE); 83000 Da (? * 66000, ? * 83000, SDS-PAGE); 270000 Da (gel filtration)
pH optimum: 7
Temperature optimum: 45 °C

Turzynski, A.; Mentlein, R. Prolyl aminopeptidase from rat brain and kidney. Action on peptides and identification as leucyl aminopeptidase (1990), Eur. J. Biochem., 190, 509-515.
Organisms: Rattus norvegicus
Source tissue: brain; kidney
Names used: probably identical with EC 3.4.11.1 in mammals

Bolumar, T.; Sanz, Y.; Aristoy, M.C.; Toldra, F. Purification and characterization of a prolyl aminopeptidase from Debaryomyces hansenii (2003), Appl. Environ. Microbiol., 69, 227-232.
Organisms: Debaryomyces hansenii, Debaryomyces hansenii CECT12487
Reaction and mechanism: release of N-terminal proline from a peptide (the enzyme exclusively hydrolyzes N-terminal-proline-containing substrates) [Debaryomyces hansenii]
Natural substrates and products: enzyme possibly plays a role in meat fermentation [Debaryomyces hansenii, Debaryomyces hansenii CECT12487]
Substrates and products: substrate specificity, no activity with any other Xaa-7-amido-4-methylcoumarin substrate, no activity with substrates Leu-Pro, Leu-Leu, Val-Val, Gly-Pro, Lys-Lys, Glu-Glu, and Ala-Ala-Ala [Debaryomyces hansenii, Debaryomyces hansenii CECT12487]; Pro-Gly + H2O -> Pro + Gly [Debaryomyces hansenii, Debaryomyces hansenii CECT12487]; Pro-Leu + H2O -> Pro + Leu [Debaryomyces hansenii, Debaryomyces hansenii CECT12487]; Pro-Phe + H2O -> Pro + Phe [Debaryomyces hansenii, Debaryomyces hansenii CECT12487]; Pro-Phe-Gly-Lys + H2O -> Pro + Phe-Gly-Lys [Debaryomyces hansenii]; proline-7-amido-4-methylcoumarin + H2O -> proline + 7-amino-4-methylcoumarin [Debaryomyces hansenii]
Inhibitors (-): 4-chloromercuribenzoic acid (61% remaining activity at 1 mM) [Debaryomyces hansenii]; Hg2+ [Debaryomyces hansenii]; iodoacetate (2.6% remaining activity at 1 mM) [Debaryomyces hansenii]; not affected by bestatin, puromycin, reducing agents, chelating agents and cations [Debaryomyces hansenii]
KM: 0.04 mM for proline-7-amido-4-methylcoumarin (pH 7.5, 37°C) [Debaryomyces hansenii]
Specific activity: 1.06 µmol/min/mg (purified enzyme) [Debaryomyces hansenii]
Subunits: heptamer (7 * 53500, SDS-PAGE) [Debaryomyces hansenii]
Molecular weight: 53500 Da (7 * 53500, SDS-PAGE) [Debaryomyces hansenii]; 370000 Da (gel filtration) [Debaryomyces hansenii]
pH optimum: 7.5 [Debaryomyces hansenii]
pH range: 5-9.5 [Debaryomyces hansenii]
Temperature optimum: 45 °C [Debaryomyces hansenii]
Storage: 4°C, purified enzyme, stable for at least 3 months [Debaryomyces hansenii]
Purification: 248fold [Debaryomyces hansenii]

Ito, K.; Inoue, T.; Kabashima, T.; Kanada, N.; Huang, H.S.; Ma, X.; Azmi, N.; Azab, E.; Yoshimoto, T. Substrate recognition mechanism of prolyl aminopeptidase from Serratia marcescens (2000), J. Biochem., 128, 673-678.
Organisms: Serratia marcescens
Reaction and mechanism: release of N-terminal proline from a peptide (substrate recognition mechanism, Phe139 and Glu204 recognize the pyrrolidine ring and the amino group of proline at the S1 site, Arg136 recognizes the P'1 site)
Substrates and products: L-Pro-L-Ala + H2O -> L-Pro + L-Ala (no activity of mutant R136A); substrate specificity and binding mechanism; proline beta-naphthylamide + H2O -> proline + beta-naphthylamine
Inhibitors (-): 4-chloromercuribenzoic acid
KM: 0.07 mM for proline beta-naphthylamide (pH 8.0, 37°C, mutant Y149A); 0.42 mM for proline beta-naphthylamide (pH 8.0, 37°C, wild-type enzyme); 0.46 mM for proline beta-naphthylamide (pH 8.0, 37°C, mutant R136A); 0.82 mM for proline beta-naphthylamide (pH 8.0, 37°C, mutant E204Q); 1.38 mM for proline beta-naphthylamide (pH 8.0, 37°C, mutant F139A); 2.07 mM for L-Pro-L-Ala (pH 8.0, 37°C, wild-type enzyme)
kcat: 0.04-1.97 s-1 for proline beta-naphthylamide (pH 8.0, 37°C, mutant R136A); 0.052-2.1 s-1 for proline beta-naphthylamide (pH 8.0, 37°C, wild-type enzyme); 0.08 s-1 for proline beta-naphthylamide (pH 8.0, 37°C, mutant E204Q); 0.41 s-1 for proline beta-naphthylamide (pH 8.0, 37°C, mutant F139A); 1.4 s-1 for proline beta-naphthylamide (pH 8.0, 37°C, mutant Y149A); 8.87 s-1 for proline beta-naphthylamide (pH 8.0, 37°C, mutant R136A); 9.81 s-1 for proline beta-naphthylamide (pH 8.0, 37°C, wild-type enzyme); 16.8 s-1 for L-Pro-L-Ala (pH 8.0, 37°C, wild-type enzyme)
Variants: C271A (site-directed mutagenesis, sensitive to inhibition by 4-chloromercuribenzoic acid); C74A (site-directed mutagenesis, sensitive to inhibition by 4-chloromercuribenzoic acid); C74A/C271A (site-directed mutagenesis, not sensitive to inhibition by 4-chloromercuribenzoic acid); E204Q (site-directed mutagenesis, 4% of the wild-type catalytic efficiency); F139A (site-directed mutagenesis, 80fold decreased catalytic activity compared to the wild-type enzyme); R136A (site-directed mutagenesis, shows decreased activity compared to the wild-type enzyme, but retains arylamidase activity); Y149A (site-directed mutagenesis, unaltered catalytic efficiency compared to the wild-type enzyme)
Subunits: enzyme structure, active site structure
pH optimum: 8 (assay at)
Temperature optimum: 37 °C (assay at)
Cloning: expression of wild-type and mutants in Escherichia coli
Purification: recombinant wild-type and mutant enzymes from Escherichia coli

Hiwatashi, K.; Hori, K.; Takahashi, K.; Kagaya, A.; Inoue, S.; Sugiyama, T.; Takahashi, S. Purification and characterization of a novel prolyl aminopeptidase from Maitake (Grifola frondosa) (2004), Biosci. Biotechnol. Biochem., 68, 1395-1397.
Organisms: Grifola frondosa, Grifola frondosa Maitake
Protein: Maitake [Grifola frondosa, Grifola frondosa Maitake]
Substrates and products: Gly-p-nitroanilide + H2O -> glycine + p-nitroaniline [Grifola frondosa, Grifola frondosa Maitake]; His-p-nitroanilide + H2O -> L-histidine + p-nitroaniline [Grifola frondosa, Grifola frondosa Maitake]; L-Ala-p-nitroanilide + H2O -> L-Ala + p-nitroaniline [Grifola frondosa, Grifola frondosa Maitake]; Pro-p-nitroanilide + H2O -> L-proline + p-nitroaniline [Grifola frondosa, Grifola frondosa Maitake]
Inhibitors (-): arphamenine A [Grifola frondosa]; iodoacetic acid [Grifola frondosa]; p-chloromercuribenzoic acid [Grifola frondosa]; phenylmethylsulfonyl fluoride [Grifola frondosa]
KM: 0.22 mM for Gly-p-nitroanilide [Grifola frondosa]; 0.24 mM for His-p-nitroanilide [Grifola frondosa]; 0.34 mM for Ala-p-nitroanilide [Grifola frondosa]; 0.73 mM for Pro-p-nitroanilide [Grifola frondosa]
kcat: 2-8 s-1 for Ala-p-nitroanilide [Grifola frondosa]; 6.5 s-1 for His-p-nitroanilide [Grifola frondosa]; 7.8 s-1 for Gly-p-nitroanilide [Grifola frondosa]; 160 s-1 for Pro-p-nitroanilide [Grifola frondosa]
Subunits: dimer (2 * 33000, SDS-PAGRE, 2 * 34090 MALDI-TOF/MS analysis) [Grifola frondosa]
Molecular weight: 33000 Da (2 * 33000, SDS-PAGRE, 2 * 34090 MALDI-TOF/MS analysis) [Grifola frondosa]; 34090 Da (2 * 33000, SDS-PAGRE, 2 * 34090 MALDI-TOF/MS analysis) [Grifola frondosa]; 58000 Da (gel filtration) [Grifola frondosa]
pH optimum: 7.5 [Grifola frondosa]
Temperature optimum: 60 °C [Grifola frondosa]
pH stability: 4.5-9.5 [Grifola frondosa]
Thermal stability: 65 °C (more than 60% activity remained) [Grifola frondosa]
Purification: DEAE Sepharose CL6B, Butyl-Toyopearl, Sephacryl S-100 and Mono-Q column chromatographies [Grifola frondosa]
Names used: PAP [Grifola frondosa]; Prolyl aminopeptidase [Grifola frondosa]

Kitazono, A.A.; Ito, K.; Yoshimoto, T. CLAN SC - S33 604. Prolyl aminopeptidase (2004), Handbook of proteolytic enzymes, (Barrett, A. J. , Rawlings, N. D. , Woessner, J. F. , eds. ) Academic Press, 2nd. Ed., 1943-1947.
Organisms: Aeromonas sobria, Elizabethkingia meningoseptica, Hafnia alvei, Lactobacillus delbrueckii, Neisseria gonorrhoeae, Serratia marcescens, Thermoplasma acidophilum, Weizmannia coagulans, Xanthomonas campestris
Inhibitors (-): DCIC [Aeromonas sobria, Elizabethkingia meningoseptica, Hafnia alvei, Lactobacillus delbrueckii, Neisseria gonorrhoeae, Serratia marcescens, Thermoplasma acidophilum, Weizmannia coagulans, Xanthomonas campestris]; DFP [Weizmannia coagulans]; heavy metals [Aeromonas sobria, Elizabethkingia meningoseptica, Hafnia alvei, Lactobacillus delbrueckii, Neisseria gonorrhoeae, Serratia marcescens, Thermoplasma acidophilum, Weizmannia coagulans, Xanthomonas campestris]; PMSF [Weizmannia coagulans]
KM: inactive towards poly-L-proline, salmine, clupeine [Weizmannia coagulans, Aeromonas sobria]
Subunits: homodimer [Xanthomonas campestris, Aeromonas sobria]; monomer [Thermoplasma acidophilum, Serratia marcescens, Neisseria gonorrhoeae, Weizmannia coagulans, Lactobacillus delbrueckii, Elizabethkingia meningoseptica]
Molecular weight: 35000 Da [Thermoplasma acidophilum, Serratia marcescens, Neisseria gonorrhoeae, Xanthomonas campestris, Elizabethkingia meningoseptica]; 35000 Da (method not mentioned) [Weizmannia coagulans]; 35000 Da (about) [Lactobacillus delbrueckii]; 45000 Da (per subunit) [Hafnia alvei, Aeromonas sobria]
Application: nutrition (cheese ripening, debittering, milk processing) [Thermoplasma acidophilum, Serratia marcescens, Neisseria gonorrhoeae, Weizmannia coagulans, Lactobacillus delbrueckii, Xanthomonas campestris, Hafnia alvei, Elizabethkingia meningoseptica, Aeromonas sobria]
Names used: cytosol aminopeptidase V [Thermoplasma acidophilum, Serratia marcescens, Neisseria gonorrhoeae, Weizmannia coagulans, Lactobacillus delbrueckii, Xanthomonas campestris, Hafnia alvei, Elizabethkingia meningoseptica, Aeromonas sobria]; pepIP [Thermoplasma acidophilum, Serratia marcescens, Neisseria gonorrhoeae, Weizmannia coagulans, Lactobacillus delbrueckii, Xanthomonas campestris, Hafnia alvei, Elizabethkingia meningoseptica, Aeromonas sobria]; Pro-X aminopeptidase [Thermoplasma acidophilum, Serratia marcescens, Neisseria gonorrhoeae, Weizmannia coagulans, Lactobacillus delbrueckii, Xanthomonas campestris, Hafnia alvei, Elizabethkingia meningoseptica, Aeromonas sobria]; proline aminopeptidase (PAP) [Thermoplasma acidophilum, Serratia marcescens, Neisseria gonorrhoeae, Weizmannia coagulans, Lactobacillus delbrueckii, Xanthomonas campestris, Hafnia alvei, Elizabethkingia meningoseptica, Aeromonas sobria]; proline iminopeptidase (PIP) [Thermoplasma acidophilum, Serratia marcescens, Neisseria gonorrhoeae, Weizmannia coagulans, Lactobacillus delbrueckii, Xanthomonas campestris, Hafnia alvei, Elizabethkingia meningoseptica, Aeromonas sobria]; Prolyl aminopeptidase [Thermoplasma acidophilum, Serratia marcescens, Neisseria gonorrhoeae, Weizmannia coagulans, Lactobacillus delbrueckii, Xanthomonas campestris, Hafnia alvei, Elizabethkingia meningoseptica, Aeromonas sobria]

Monnet, V. CLAN MG - M24B 277. X-Pro aminopeptidase (Lactococcus) (2004), Handbook of proteolytic enzymes, (Barrett, A. J. , Rawlings, N. D. , Woessner, J. F. , eds. ) Academic Press, 2nd. Ed., 930-931.
Organisms: Lactococcus lactis
Substrates and products: Arg-Pro-Pro + H2O -> ?; Arg-Pro-Pro-Gly-Phe + H2O -> ?; Leu-Pro-Pro-Ser-Arg + H2O -> ?
Inhibitors (-): 1,10-phenanthroline; DTT (1 mM); EDTA (1 mM at pH 7); fragment 2-7 of bradykinin (1 mM)
Localisation: cytoplasm
Subunits: monomer (gel filtration)
Molecular weight: 43000 Da (gel filtration)
pH optimum: 8
Temperature optimum: 37 °C
Purification: chromatography
Application: nutrition (cheese ripening, debittering, milk processing)
Names used: aminopeptidase P; PEPP; X-pro aminopeptidase (Lactococcus)

Murai, A.; Tsujimoto, Y.; Matsui, H.; Watanabe, K. An Aneurinibacillus sp. strain AM-1 produces a proline-specific aminopeptidase useful for collagen degradation (2004), J. Appl. Microbiol., 96, 810-818.
Organisms: Aneurinibacillus sp., Aneurinibacillus sp. am-1
Substrates and products: Ala-4-nitroanilide + H2O -> L-alanine + p-nitroaniline [Aneurinibacillus sp., Aneurinibacillus sp. am-1]; L-Lys-4-nitroanilide + H2O -> L-Lys 4-nitroaniline [Aneurinibacillus sp.]; Leu-p-nitroanilide + H2O -> L-leucine + p-nitroaniline [Aneurinibacillus sp., Aneurinibacillus sp. am-1]; Lys-4-nitroanilide + H2O -> L-lysine + p-nitroaniline [Aneurinibacillus sp., Aneurinibacillus sp. am-1]; Pro-4-nitroanilide + H2O -> L-proline + p-nitroaniline [Aneurinibacillus sp., Aneurinibacillus sp. am-1]; Val-4-nitroanilide + H2O -> L-valine + p-nitroaniline [Aneurinibacillus sp., Aneurinibacillus sp. am-1]
Activators (+): CaCl2 [Aneurinibacillus sp.]
Inhibitors (-): amastatin (0.01 mM) [Aneurinibacillus sp.]; bestatin (0.2 mM) [Aneurinibacillus sp.]; beta-mercaptoethanol (2 mM) [Aneurinibacillus sp.]; cysteine (2 mM) [Aneurinibacillus sp.]; DTT (2 mM) [Aneurinibacillus sp.]; EDTA [Aneurinibacillus sp.]; o-phenanthroline (2 mM) [Aneurinibacillus sp.]; ZnCl2 (2 mM) [Aneurinibacillus sp.]
KM: no hydrolysis of Glu-p-nitroanilide, Gly-p-nitroanilide, Phe-p-nitroanilide [Aneurinibacillus sp.]; 3.39 mM for Leu-p-nitroanilide [Aneurinibacillus sp.]; 8.29 mM for Pro-p-nitroanilide [Aneurinibacillus sp.]; 8.73 mM for Val-p-nitroanilide [Aneurinibacillus sp.]; 11.5 mM for L-Lys-4-nitroanilide [Aneurinibacillus sp.]; 24.2 mM for Ala-p-nitroanilide [Aneurinibacillus sp.]
kcat: 12.3 s-1 for Val-para-nitroanilide [Aneurinibacillus sp.]; 26 s-1 for Pro-para-nitroanilide [Aneurinibacillus sp.]; 26.2 s-1 for Lys-para-nitroanilide [Aneurinibacillus sp.]; 81.1 s-1 for Ala-para-nitroanilide [Aneurinibacillus sp.]; 340 s-1 for Leu-para-nitroanilide [Aneurinibacillus sp.]
Specific activity: 0.0215 µmol/min/mg (culture supernatant) [Aneurinibacillus sp.]; 18 µmol/min/mg (after 835fold purification) [Aneurinibacillus sp.]
Molecular weight: 35000 Da (gel filtration) [Aneurinibacillus sp.]
pH optimum: 8.5-10.5 [Aneurinibacillus sp.]
Temperature optimum: 55 °C [Aneurinibacillus sp.]
Thermal stability: 36-75 °C (complete loss of activity at 75°C) [Aneurinibacillus sp.]
Application: nutrition (collagen degradation) [Aneurinibacillus sp.]
Names used: proline-specific aminopeptidase [Aneurinibacillus sp.]; Prolyl aminopeptidase [Aneurinibacillus sp.]